Ligand: CLL2
Organism: Arabidopsis thaliana

Receptors in cell-cell communication lists:
1. ERECTA (LRR receptor-like serine/threonine-protein kinase ERECTA): listed by PlantPhoneDB; from literature
2. ERL1 (LRR receptor-like serine/threonine-protein kinase ERL1): listed by PlantPhoneDB; from STRING
3. ERL2 (LRR receptor-like serine/threonine-protein kinase ERL2): listed by PlantPhoneDB; from STRING
4. PXY: listed by PlantPhoneDB; from STRING
5. TMM (Protein TOO MANY MOUTHS): listed by PlantPhoneDB; from STRING